Organism: Bartonella quintana str. Toulouse
Source: RegPrecise 3
Regulator type: Transcription factor
Regulation mode: repressor
Size: 5 genes in 1 operons
Method: comparative genomics reconstruction; positions are relative to the first gene's start codon

Regulated operons:
Operon mdh-sucC-sucD-sucA-sucB
  Site: ATTTACCTTCACGTAAAC at -279 (score 5.4)
  mdh (BQ13450): Malate dehydrogenase (EC 1.1.1.37)
  sucC (BQ13440): Succinyl-CoA ligase [ADP-forming] beta chain (EC 6.2.1.5)
  sucD (BQ13430): Succinyl-CoA ligase [ADP-forming] alpha chain (EC 6.2.1.5)
  sucA (BQ13420): 2-oxoglutarate dehydrogenase E1 component (EC 1.2.4.2)
  sucB (BQ13410): Dihydrolipoamide succinyltransferase component (E2) of 2-oxoglutarate dehydrogenase complex (EC 2.3.1.61)

Regulon: LiuR regulon
Biological process: Branched-chain amino acid degradation
Regulator family: MerR
Regulog: LiuR - Rhizobiales
